5-aminovaleric acid
Danio rerio, Comparative Toxicogenomics Database, MeSH C013809

Effects on cell and tissue processes:
- [1-Methyl-4-phenyl-1,2,3,6-tetrahydropyridine affects amino acid metabolic process] which results in decreased abundance of 5-aminovaleric acid, in Embryo, Nonmammalian (PMID 38925209)
- nicotinamide-beta-riboside inhibits the reaction [[1-Methyl-4-phenyl-1,2,3,6-tetrahydropyridine affects amino acid metabolic process] which results in decreased abundance of 5-aminovaleric acid], in Embryo, Nonmammalian (PMID 38925209)
